Organism: Homo sapiens
Source: CORUM
Cell line: HEK293T cells
Purification: anti tag coimmunoprecipitation
Reference: PMID 18303015

Subunits (3):
- DRD4 (dopamine receptor D4): D(4) dopamine receptor
- CUL3 (cullin 3): Cullin-3
- KLHL12 (kelch like family member 12): Kelch-like protein 12

Complex: CUL3-DRD4-KLHL12 complex
The D4 receptor does not directly interact with Cul3 but is recruited to the E3 ligase via KLHL12 as an adaptor. This complex formation specifically targets the D4receptor for ubiquitination. The experiments indicate that the D4-KLHL12 association could be human (primate)-specific.
Synonyms: D4 receptor-KLHL12-CUL3 complex
Functions: G protein-coupled receptor signaling pathway; regulation of protein ubiquitination
